RHEA:24432: oxaloacetase

Enzyme classification: EC 3.7.1.1, oxaloacetase
Equation: oxaloacetate + H2O = oxalate + acetate + H(+)
Left side:
- oxaloacetate [oxaloacetate(2−)]: CHEBI:16452; formula C4H2O5, charge -2; SMILES O=C([O-])CC(=O)C(=O)[O-]
- H2O [water]: CHEBI:15377; formula H2O, charge 0; SMILES O
Right side:
- oxalate [oxalate(2−)]: CHEBI:30623; formula C2O4, charge -2; SMILES O=C([O-])C(=O)[O-]
- acetate: CHEBI:30089; formula C2H3O2, charge -1; SMILES CC(=O)[O-]
- H(+) [hydron]: CHEBI:15378; formula H, charge 1; SMILES [H+]
Reaction SMILES (left to right): O=C([O-])CC(=O)C(=O)[O-].[H]O[H]>>O=C([O-])C(=O)[O-].CC(=O)[O-].[H+]
Status: approved, chemically balanced.
Gene Ontology function: GO:0030603 oxaloacetase activity
Cross-references: MetaCyc OXALOACETASE-RXN; KEGG R00338

Enzymes curated in Swiss-Prot (1 proteins, 1 organisms):
- Dianthus caryophyllus (Carnation) (Clove pink): PDP, Petal death protein (Q05957; experimental; PMID:16342929)

Literature: PMID:16342929, PMID:179820
